2,6-Dichloro-p-benzoquinone + H2O <=> 2-Chloro-6-hydroxy-1,4-benzoquinone + Cl-
KEGG reaction R13142

Equation
2,6-Dichloro-p-benzoquinone + H2O <=> 2-Chloro-6-hydroxy-1,4-benzoquinone + Cl-

Compounds
- H2O (C00001, H2O)
- Cl- (C00698, Cl)
- 2,6-Dichloro-p-benzoquinone (C21103, C6H2Cl2O2)
- 2-Chloro-6-hydroxy-1,4-benzoquinone (C22290, C6H3ClO3)

Substrate-product pairs
- 2,6-Dichloro-p-benzoquinone / 2-Chloro-6-hydroxy-1,4-benzoquinone (RC03586)

Enzymes
- 2,4,6-trichlorophenol monooxygenase (EC 1.14.14.173)

Comment
- the second step of two-step reaction (see R13143, R05449+R13142)
